FadR regulon
Actinobacillus pleuropneumoniae serovar 7 str. AP76, RegPrecise 3

Biological process: Fatty acid degradation
Effector: Palmitoyl-CoA; Oleoyl-CoA
Regulator family: GntR/Others
Regulator locus tag: APP7_0328
Regulog: FadR - Pasteurellales
Regulator type: Transcription factor
Regulation mode: repressor (activator)
Size: 2 genes in 2 operons
Method: comparative genomics reconstruction; positions are relative to the first gene's start codon

Regulated operons:
- fadL. Site: TACTGGTCGGAACTCCT at -163 (score 5.8). Genes: fadL (APP7_0991): Long-chain fatty acid transport protein.
- fabA. Site: CACTGATCCGACAAGTT at -116 (score 4.2). Genes: fabA (APP7_1976): 3-hydroxydecanoyl-[acyl-carrier-protein] dehydratase (EC 4.2.1.60).
